Reaction: alpha-D-glucose (MNXM1105027) + phosphate (MNXM9) = alpha-D-glucose 1-phosphate (MNXM1364214) + H2O (WATER)
Mass and charge balanced.
Compounds:
- alpha-D-glucose (MNXM1105027; chebi:17925), C6H12O6, charge 0, SMILES OC[C@H]1O[C@H](O)[C@H](O)[C@@H](O)[C@@H]1O
- phosphate (MNXM9; chebi:43474), HO4P, charge -2, SMILES [H]OP(=O)([O-])[O-]
- alpha-D-glucose 1-phosphate (MNXM1364214; chebi:58601), C6H11O9P, charge -2, SMILES O=P([O-])([O-])O[C@H]1O[C@H](CO)[C@@H](O)[C@H](O)[C@H]1O
- H2O (WATER; mnx:WATER), H2O, charge 0, SMILES [H]O[H]

The same reaction in each source database:
- KEGG: D-Glucose 1-phosphate + H2O <=> alpha-D-Glucose + Orthophosphate
- ModelSEED: H2O + Glucose-1-phosphate = Phosphate + alpha-D-Glucose

Names: alpha-D-glucose-1-phosphate phosphohydrolase; Glucose-1-phosphatase; R00947; glucose-1-phosphatase
EC numbers: 3.1.3.10 (glucose-1-phosphatase)
Source identifiers: KEGG R00947, ModelSEED rxn15095
MetaNetX MNXR106760
